Transcription factor: TFCP2L1 (transcription factor CP2 like 1)
Species: Homo sapiens
Database: CollecTRI
Content: signed transcription factor to target gene interactions collected from curated and text-mined resources

Activated targets (1):
- GRHL1 (grainyhead like transcription factor 1): ExTRI, NTNU curated; PMID 18004979

Targets with no sign in the literature, counted as activated by default (2):
- CYP11A1 (cytochrome P450 family 11 subfamily A member 1): ExTRI, TRRUST; PMID 15471945, 18004979
- KDM3A (lysine demethylase 3A): ExTRI; PMID 17938240
